Pathway figure: Knockdown of BAP31 Downregulates Galectin-3 to Inhibit the Wnt/Beta-Catenin Signaling Pathway to Modulate 5-FU Chemosensitivity and Cancer Stemness in Colorectal Cancer
Paper: Knockdown of BAP31 Downregulates Galectin-3 to Inhibit the Wnt/β-Catenin Signaling Pathway to Modulate 5-FU Chemosensitivity and Cancer Stemness in Colorectal Cancer. Jingjing Liu, et al. Int J Mol Sci. 2023 Sep;24(18):14402. PMC10532080, F8
Possible Homo sapiens genes, matched automatically to the figure's text: CTNNB1, GSK3B, SOX2

Caption: Schematic model of knockdown of BAP31 downregulating galectin-3 to inhibit Wnt/β-catenin signaling pathway to modulate 5-FU chemosensitivity and cancer stemness in colorectal cancer.
